Pathway figure: TGFB in Cancer: Metabolic Driver of the Tolerogenic Crosstalk in the Tumor Microenvironment
Paper: TGF-β in Cancer: Metabolic Driver of the Tolerogenic Crosstalk in the Tumor Microenvironment. Roberta Angioni, et al. Cancers (Basel). 2021 Feb;13(3):401. PMC7865468, F1
Automatic matches of the figure's words to Homo sapiens gene names (unchecked): GRB2, SMAD2, RHOA, SMAD3, CAV1, LDHA, PFKFB3, SLC27A2, MTOR, FBP1, IDH1, GCLC

Caption: TGF-β signaling and metabolic reprograming: TGF-β canonical and non-canonical signaling activation promotes the metabolic skewing to either glycolytic or oxidative metabolism in the TME by modulating the transcription of genes involved in glycolysis, OXPHOS, PPP, FAO or amino acid metabolism, directly or indirectly (see text.) TGFβ, Transforming Growth factor beta; GRB2, Growth factor receptor-bound protein 2; TAK1, Mitogen-activated protein kinase kinase kinase 7; p38, p38 mitogen-activated protein kinases; RhoA, Ras homolog family member A; MCT1, Monocarboxylate transporter 1; MCT4, Monocarboxylate transporter 4; REDD1, Regulated in development and DNA damage response 1; mTOR, mechanistic target of rapamycin; PFKFB3, 6-phosphofructo-2-kinase/fructose-2,6-biphosphatase 3; FBP1, Fructose-1,6-biphosphatase, GLUT1, Glucose transporter 1; GLUT3, Glucose transporter 3; LDHA, Lactate dehydrogenase A; HIF1α, Hypoxia-inducible factor 1 alpha; c-MYC, MYC proto-oncogene BHLH Transcription factor; NFAT; Nuclear factor of activated T-cells; Cav-1, Caveolin 1; PDH Pyruvate dehydrogenase; IDH1, Isocitrate dehydrogenase 1; ETC, Electron transport chain; SLC27A2, solute carrier family 27 (fatty acid transporter), member 2; IDO, Indoleamine 2,3-dioxygenase; GS; Glutamine synthetase; ARG, Arginase; GCLC, Glutamate-cysteine Ligase catalytic subunit; OXPHOS, Oxidative phosphorylation; PPP, Pentose Phosphate Pathway; FAO, Fatty acid oxidation.
